Enzyme: 2,4-dienoyl-CoA reductase [(2E)-enoyl-CoA-producing]
EC 1.3.1.34
Class: Oxidoreductases > Acting on the CH-CH group of donors > With NAD+ or NADP+ as acceptor
Systematic name: (2E)-2-enoyl-CoA:NADP+ 4-oxidoreductase
Also called: fadH (gene name); 4-enoyl-CoA reductase (NADPH) (ambiguous); 4-enoyl coenzyme A (reduced nicotinamide adenine dinucleotide phosphate) reductase (ambiguous); 4-enoyl-CoA reductase (ambiguous); 2,4-dienoyl-CoA reductase (NADPH) (ambiguous); trans-2,3-didehydroacyl-CoA:NADP+ 4-oxidoreductase

## Reaction
  (1) a (2E)-2-enoyl-CoA + NADP+ = a (2E,4E)-2,4-dienoyl-CoA + NADPH + H+
  (2) a (2E)-2-enoyl-CoA + NADP+ = a (2E,4Z)-2,4-dienoyl-CoA + NADPH + H+

## Reactions in KEGG
  trans-2,3-Dehydroacyl-CoA + NADP+ <=> (2E,4E)-2,4-Dienoyl-CoA + NADPH + H+ (R04319)
  trans-2,3-Dehydroacyl-CoA + NADP+ <=> (2E,4Z)-2,4-Dienoyl-CoA + NADPH + H+ (R12620)

## Substrates
  (2E)-2-enoyl-CoA; NADP+

## Products
  (2E,4E)-2,4-dienoyl-CoA; NADPH; H+; (2E,4Z)-2,4-dienoyl-CoA

## Comment
  This bacterial enzyme catalyses the reduction of either (2E,4E)-2,4-dienoyl-CoA or (2E,4Z)-2,4-dienoyl-CoA to (2E)-2-enoyl-CoA. The enzyme from Escherichia coli contains FAD, FMN, and an [4Fe-4S] iron sulfur cluster. cf. EC 1.3.1.124, 2,4-dienoyl-CoA reductase [(3E)-enoyl-CoA-producing].

## Orthologs
  2,4-dienoyl-CoA reductase (NADPH2) (fadH, K00219): E. coli fadH

## History
  EC 1.3.1.34 created 1984, modified 1986, modified 2020

## References
  Dommes V et al. Purification by affinity chromatography of 2,4-dienoyl-CoA reductases from bovine liver and Escherichia coli. Eur J Biochem 125:335-41 (1982) PMID:6749495
  Dommes V and Kunau WH. 2,4-Dienoyl coenzyme A reductases from bovine liver and Escherichia coli. Comparison of properties. J Biol Chem 259:1781-8 (1984) PMID:6363415
  You SY et al. Evidence for the essential function of 2,4-dienoyl-coenzyme A reductase in the beta-oxidation of unsaturated fatty acids in vivo. Isolation and characterization of an Escherichia coli mutant with a defective 2,4-dienoyl-coenzyme A reductase. J Biol Chem 264:16489-95 (1989) PMID:2506179
  He XY et al. Cloning and expression of the fadH gene and characterization of the gene product 2,4-dienoyl coenzyme A reductase from Escherichia coli. Eur J Biochem 248:516-20 (1997) PMID:9346310
  Liang X et al. 2,4-Dienoyl-CoA reductase from Escherichia coli is a novel iron-sulfur flavoprotein that functions in fatty acid beta-oxidation. Arch Biochem Biophys 380:373-9 (2000) PMID:10933894
  Hubbard PA et al. The crystal structure and reaction mechanism of Escherichia coli 2,4-dienoyl-CoA  reductase. J Biol Chem 278:37553-60 (2003) PMID:12840019
  Tu X et al. Two distinct proton donors at the active site of Escherichia coli 2,4-dienoyl-CoA reductase are responsible for the formation of different products. Biochemistry 47:1167-75 (2008) PMID:18171025
